Pathway figure: Integrated Multi-Omics Profiling of Young Breast Cancer Patients Reveals a Correlation between Galactose Metabolism Pathway and Poor Disease-Free Survival
Paper: Integrated Multi-Omics Profiling of Young Breast Cancer Patients Reveals a Correlation between Galactose Metabolism Pathway and Poor Disease-Free Survival. Xiangchen Han, et al. Cancers (Basel). 2023 Sep;15(18):4637. PMC10526161, F1
Automatic matches of the figure's words to Homo sapiens gene names (unchecked): PIK3CA, TP53, CDH1

Caption: Graphical overview of the investigation.
